MNXR203863: reaction in the MetaNetX namespace

Reaction: 12-HT or M-VI, 12-hydroxy tacrolimus [side 1] + H(+) [side 2] + ADP [side 2] + phosphate [side 2] = 12-HT or M-VI, 12-hydroxy tacrolimus [side 2] + ATP [side 2] + H2O [side 2]
Mass and charge balanced. Transport between compartments.
Compounds:
- 12-HT or M-VI, 12-hydroxy tacrolimus (MNXM1560247; vmhM:12htacr), C44H69NO13, charge 0, SMILES C=CCC1/C=C(/C)CC(C)CC(OC)C(O)C(OC)C2OC(O)(C(=O)C2C)C(=O)N2CCCCC2C(=O)OC(C(C)=CC2CCC(O)C(OC)C2)C(C)C(O)CC1=O
- H(+) (MNXM1; mnx:PROTON), H, charge 1, SMILES [H+]
- ADP (MNXM40333; chebi:456216), C10H12N5O10P2, charge -3, SMILES NC1=NC=NC2=C1N=CN2[C@@H]1O[C@H](COP(=O)([O-])OP(=O)([O-])[O-])[C@@H](O)[C@H]1O
- phosphate (MNXM9; chebi:43474), HO4P, charge -2, SMILES [H]OP(=O)([O-])[O-]
- ATP (MNXM3; chebi:30616), C10H12N5O13P3, charge -4, SMILES NC1=NC=NC2=C1N=CN2[C@@H]1O[C@H](COP(=O)([O-])OP(=O)([O-])OP(=O)([O-])[O-])[C@@H](O)[C@H]1O
- H2O (WATER; mnx:WATER), H2O, charge 0, SMILES [H]O[H]

The same reaction in each source database:
- VMH 12HTACRtu: Water [cytosol] + ATP [cytosol] + 12-HT or M-VI, 12-hydroxy tacrolimus [cytosol] => h [cytosol] + ADP [cytosol] + hydrogenphosphate [cytosol] + 12-HT or M-VI, 12-hydroxy tacrolimus [extracellular]
